LGALS13 (Homo sapiens): relations recorded in Recon X
Pathway Commons derived these pairs by rule from the database's reactions. Any PMIDs belong to those reactions, and may not test the pair.

LGALS13 catalyses a step that follows the step catalysed by LRAT [PMID 1503811, 9430701, 14596594, 15474300]; PLA2G2A [PMID 9272153, 9417066, 9430701].
LGALS13 controls consumption of lysophosphatidylcholine [PMID 9430701].
LGALS13 controls production of choline alfoscerate [PMID 9430701].